Relations between molecules in a Homo sapiens pathway from PathBank.
These relations were computed from reaction records, so a cited paper may support only one of the underlying steps.

- histamine affects HRH1 [PMID 2419744, 11238657, 12147327, 16354729, 18360087, 23333628].
- 1-phosphatidyl-1D-myo-inositol 4,5-bisphosphate is consumed under control of PLCB1 [PMID 11672421, 11752597, 15219998, 15343367, 17376402].
- 1-phosphatidyl-1D-myo-inositol 4,5-bisphosphate is used to produce 1D-myo-inositol 1,4,5-trisphosphate [PMID 7486687, 10579907, 11399424, 11672421, 11752597, 13678960 and 5 more]; 1,2-diacyl-sn-glycerol.
- PLCB1 controls production of 1D-myo-inositol 1,4,5-trisphosphate [PMID 1319997, 1328213, 1708307, 2558572, 3144974, 7683662 and 35 more]; 1,2-diacyl-sn-glycerol [PMID 1333955, 1374290, 1376928, 1599430, 1644792, 1705565 and 20 more].
- ITPR1 controls transport of the chemical calcium(2+) [PMID 1693919, 11413485, 12471263, 15545263, 16920709, 17429043 and 5 more].
- Found in complexes with one another: GNAQ, GNB1, GNG2, HRH1 [PMID 7972043, 9238069, 10518015, 15004227, 15782186, 16099817 and 3 more].
- GNAQ interacts with PLCB1 [PMID 11753430, 12193606, 16754659].
- NFKB1 interacts with PRKCB.

Genes (8): GNAQ, GNB1, GNG2, HRH1, ITPR1, NFKB1, PLCB1, PRKCB
Small molecules (5): 1,2-diacyl-sn-glycerol; 1-phosphatidyl-1D-myo-inositol 4,5-bisphosphate; 1D-myo-inositol 1,4,5-trisphosphate; calcium(2+); histamine

Pathway: Talastine H1-Antihistamine Action